# syndecan 2
KEGG ortholog K16336
Symbol: SDC2, CD362

Pathways:
Axon regeneration (map04361)
Cell adhesion molecules (map04514)
Cytoskeleton in muscle cells (map04820)
Malaria (map05144)
Proteoglycans in cancer (map05205)
Fluid shear stress and atherosclerosis (map05418)

Genes in model organisms:
Homo sapiens (human): SDC2
Mus musculus (house mouse): Sdc2
Drosophila melanogaster (fruit fly): Sdc
Caenorhabditis elegans (nematode): sdn-1
Rattus norvegicus (rat): Sdc2
